A KEGG module

Reaction steps
1) UDP-N-acetyl-alpha-D-glucosamine => UDP-N-acetyl-2-amino-2-deoxy-D-glucuronate. UDP-N-acetyl-alpha-D-glucosamine + 2 NAD+ + H2O <=> UDP-N-acetyl-2-amino-2-deoxy-D-glucuronate + 2 NADH + 2 H+ (R00421, EC 1.1.1.136); catalysed by UDP-N-acetyl-D-glucosamine dehydrogenase (wbpA, K13015).
2) UDP-N-acetyl-2-amino-2-deoxy-D-glucuronate => UDP-N-acetyl-alpha-D-xylosamine. UDP-N-acetyl-2-amino-2-deoxy-D-glucuronate <=> UDP-N-acetyl-alpha-D-xylosamine + CO2 (R13350, EC 4.1.1.128); catalysed by UDP-N-acetyl-alpha-D-glucosaminuronate decarboxylase (wcaG, K27853).

Required orthologs, block by block
1) UDP-N-acetyl-D-glucosamine dehydrogenase (wbpA, K13015)
2) UDP-N-acetyl-alpha-D-glucosaminuronate decarboxylase (wcaG, K27853)

Logical definition
K13015 K27853

Organisms with the complete set
  69 genomes: Bacteria 68, Other 1
  Including Schlesneria sphaerica, Kolteria novifilia, Bacillus anthracis Sterne, Bacillus anthracis CDC 684, Bacillus anthracis A0248, Bacillus anthracis H9401

Name of this module: UDP-XylNAc biosynthesis, UDP-GlcNAc => UDP-XylNAc
KEGG module M01005
Class: Pathway modules > Glycan metabolism > Nucleotide sugar biosynthesis

Pathways
  O-Antigen nucleotide sugar biosynthesis (map00541)
  Metabolic pathways (map01100)
  Biosynthesis of nucleotide sugars (map01250)

References
  Gu X et al. Biosynthesis of a new UDP-sugar, UDP-2-acetamido-2-deoxyxylose, in the human pathogen Bacillus cereus subspecies cytotoxis NVH 391-98. J Biol Chem 285:24825-33 (2010) doi:10.1074/jbc.M110.125872
